D-alanine biosynthesis in Listeria monocytogenes serotype 4a (strain HCC23)

Class: Amino-acid biosynthesis

Sub-pathway: D-alanine from L-alanine
Step 1 of 1: Alanine racemase, gene alr (LMHCC_1740), UniProt B8DG73, EC 5.1.1.1
  L-alanine = D-alanine [RHEA:20249]
  Cofactors: pyridoxal 5'-phosphate
  Function: Catalyzes the interconversion of L-alanine and D-alanine. May also act on other amino acids.
  Evidence for the pathway: by sequence model
